# Carbon-nitrogen bond hydrolysis: reactions of human microbiome metabolites

Source: MiMeDB, the Microbial Metabolites Database

## Reactions (main precursor => main product)
Allantoin => Allantoic acid; enzyme: Allantoinase; found in 1 microbe, among them Escherichia coli; source PathBank